MNXR191853: reaction in the MetaNetX namespace

Reaction: 7(1)-hydroxychlorophyllide a (MNXM1107779) + H(+) (MNXM1) + O2 (MNXM735438) + NADPH (MNXM738702) = chlorophyllide b (MNXM1108546) + NADP(+) (MNXM5) + 2 H2O (WATER)
Mass and charge balanced.
Compounds:
- 7(1)-hydroxychlorophyllide a (MNXM1107779; chebi:83357), C35H32MgN4O6, charge -2, SMILES C=CC1=C(C)C2=CC3=[N+]4C(=C5C6=C(C(=O)[C-]5C(=O)OC)C(C)=C5C=C7C(CC)=C(CO)C8=[N+]7[Mg-2]4(N2C1=C8)N56)[C@@H](CCC(=O)[O-])[C@@H]3C
- H(+) (MNXM1; mnx:PROTON), H, charge 1, SMILES [H+]
- O2 (MNXM735438; chebi:15379), O2, charge 0, SMILES O=O
- NADPH (MNXM738702; chebi:57783), C21H26N7O17P3, charge -4, SMILES NC(=O)C1=CN([C@@H]2O[C@H](COP(=O)([O-])OP(=O)([O-])OC[C@H]3O[C@@H](N4C=NC5=C4N=CN=C5N)[C@H](OP(=O)([O-])[O-])[C@@H]3O)[C@@H](O)[C@H]2O)C=CC1
- chlorophyllide b (MNXM1108546; chebi:83356), C35H30MgN4O6, charge -2, SMILES C=CC1=C(C)C2=CC3=[N+]4C(=C5C6=C(C(=O)[C-]5C(=O)OC)C(C)=C5C=C7C(CC)=C(C=O)C8=[N+]7[Mg-2]4(N2C1=C8)N56)[C@@H](CCC(=O)[O-])[C@@H]3C
- NADP(+) (MNXM5; chebi:58349), C21H25N7O17P3, charge -3, SMILES NC(=O)C1=CC=C[N+]([C@@H]2O[C@H](COP(=O)([O-])OP(=O)([O-])OC[C@H]3O[C@@H](N4C=NC5=C4N=CN=C5N)[C@H](OP(=O)([O-])[O-])[C@@H]3O)[C@@H](O)[C@H]2O)=C1
- H2O (WATER; mnx:WATER), H2O, charge 0, SMILES [H]O[H]

The same reaction in each source database:
- Rhea 22136: 7(1)-hydroxychlorophyllide a + NADPH + O2 + H(+) = chlorophyllide b + NADP(+) + 2 H2O
